Representation of the targets of stemazole (ST) involved in the MAPK signaling pathway
Uncovering the Pharmacological Mechanism of Stemazole in the Treatment of Neurodegenerative Diseases Based on a Network Pharmacology Approach. Jing Zhang, et al. Int J Mol Sci. 2020 Jan;21(2):427. PMC7013392, F4

Representation of the targets of stemazole (ST) involved in the MAPK signaling pathway. The pathway maps were constructed using the KEGG mapper. The green rectangles and red rectangles represent unidentified proteins and identified proteins, respectively.

Candidate Homo sapiens genes, from OCR of the figure and alias matching: MPI, SRF, NF1, JUND, TRADD, TRAF2, FAS, DAXX, MAX, CD14, ECSIT, NLK
